A mathematical model

Component F_CE
  F_CE = f_L_CE * g_V_CE * a
Component f_L_CE
  values: F_min = 10 newton, W = 0.63
  f_L_CE = F_max * (1 * (1 - L_CE) - L_CE_opt^2) / (W^2 * L_CE_opt^2)
Component g_V_CE
  values: V_max = 0.93 metre per second, A = 0.25, g_max = 1.5, gamma = 5.67
  g_V_CE = {(lambda_a * V_max + V_CE) / (lambda_a * V_max - V_CE / A) if V_CE <= 0; (g_max * V_CE + d1) / (V_CE + d1) if 0 < V_CE and V_CE <= gamma * d1; d3 + d2 * V_CE if V_CE > gamma * d1}
Component d1
  values: V_max = 0.93 metre per second, A = 0.25, g_max = 1.5, S = 2 metre per second
  d1 = V_max * A * (g_max - 1) / (S * (A + 1))
Component d2
  values: S = 2 metre per second, A = 0.25, V_max = 0.93 metre per second, gamma = 5.67
  d2 = S * (A + 1) / (V_max * A * (gamma + 1)^2)
Component d3
  values: g_max = 1.5, gamma = 5.67
  d3 = (g_max - 1) * gamma^2 / (gamma + 1)^2 + 1
Component F_SEE
  values: k_SEE = 1e+06 newton per metre2, L_slack = 0.0025 metre
  F_SEE = {0 if L_SEE <= L_slack; otherwise k_SEE * (L_SEE - L_slack)^2}
Component F_PEE
  values: L_slack = 0.0025 metre
  F_PEE = {0 if L_CE <= L_slack; otherwise k_PEE * (L_CE - L_slack)^2}
Component k_PEE
  values: W = 0.63, L_CE_opt = 0.01 metre
  k_PEE = F_max / (W * L_CE_opt)^2
Component V_CE
  V_CE = 1 * 1 / g_V_CE * (F_SEE * (L_m - L_CE) - F_PEE * L_CE) / (a * f_L_CE)
Component F_m
  F_m = F_SEE
Component user_defined_constants
  values: a = 0.8, F_max = 7000 newton, L_CE_opt = 0.093 metre
Component lambda_a
  lambda_a = 1 * (1 - exp((-3.82) * a) + a * exp(-3.82))
Component L_CE
  values: L_CE = 0.038 metre
  d(L_CE)/dtime = 1 * V_CE
Component L_SEE
  L_SEE = L_m - L_CE
Component L_m
  L_m = {0.038 if time <= 1; 0.038 + 0.002 * (time - 1) if time > 1 and time < 2; otherwise 0.04}

This is Development and validation of a 3-D model to predict knee joint loading during dynamic movement (CellML model, repository ModelEngineering/ExplorerSB).

Publication: PMID 14986412

This CellML runs in OpenCell (note that it cannot be run in COR due to "circular arguments" or "DAEs"). The units have been checked and they are consistent.
ABSTRACT: The purpose of this study was to develop a subject-specific 3-D model of the lower extremity to predict neuromuscular control effects on 3-D knee joint loading during movements that can potentially cause injury to the anterior cruciate ligament (ACL) in the knee. The simulation consisted of a forward dynamic 3-D musculoskeletal model of the lower extremity, scaled to represent a specific subject. Inputs of the model were the initial position and velocity of the skeletal elements, and the muscle stimulation patterns. Outputs of the model were movement and ground reaction forces, as well as resultant 3-D forces and moments acting across the knee joint. An optimization method was established to find muscle stimulation patterns that best reproduced the subject's movement and ground reaction forces during a sidestepping task. The optimized model produced movements and forces that were generally within one standard deviation of the measured subject data. Resultant knee joint loading variables extracted from the optimized model were comparable to those reported in the literature. The ability of the model to successfully predict the subject's response to altered initial conditions was quantified and found acceptable for use of the model to investigate the effect of altered neuromuscular control on knee joint loading during sidestepping. Monte Carlo simulations (N = 100,000) using randomly perturbed initial kinematic conditions, based on the subject's variability, resulted in peak anterior force, valgus torque and internal torque values of 378 N, 94 Nm and 71 Nm, respectively, large enough to cause ACL rupture. We conclude that the procedures described in this paper were successful in creating valid simulations of normal movement, and in simulating injuries that are caused by perturbed neuromuscular control.
The original paper reference is cited below:
Development and validation of a 3-D model to predict knee joint loading during dynamic movement, S.G. McLean, A. Su and A.J. van den Bogert, 2003,Journal of Biomechanical Engineering, 125, 6, 864-874. PubMed ID: 14986412